(3Z)-3-[(2E,6R,8E,10E,12E)-1-hydroxy-6,8,10,12-tetramethyltetradeca-2,8,10,12-tetraen-1-ylidene]-5-(2-methylpropyl)-2,3-dihydro-1H-pyrrol-2-one (cpd39390) in ModelSEED biochemistry

formula C26H39NO2, charge 0; SMILES C/C=C(C)/C=C(C)/C=C(\C)C[C@H](C)CC/C=C/C(O)=C1\C=C(CC(C)C)NC1=O; InChIKey FURRPQOHZQBPSM-IJEGNXLNSA-N

ChEBI 169931

Formed in:
- (5S)-5-(2-methylpropyl)-3-[(2E,6R,8E,10E,12E)-6,8,10,12-tetramethyltetradeca-2,8,10,12-tetraenoyl]-2,5-dihydro-1H-pyrrol-2-one <=> (3Z)-3-[(2E,6R,8E,10E,12E)-1-hydroxy-6,8,10,12-tetramethyltetradeca-2,8,10,12-tetraen-1-ylidene]-5-(2-methylpropyl)-2,3-dihydro-1H-pyrrol-2-one (rxn56281)
Consumed in:
- O2 + (3Z)-3-[(2E,6R,8E,10E,12E)-1-hydroxy-6,8,10,12-tetramethyltetradeca-2,8,10,12-tetraen-1-ylidene]-5-(2-methylpropyl)-2,3-dihydro-1H-pyrrol-2-one => H2O2 + (5Z)-5-(2-methylpropylidene)-3-[(2E,6R,8E,10E,12E)-6,8,10,12-tetramethyltetradeca-2,8,10,12-tetraenoyl]-2,5-dihydro-1H-pyrrol-2-one (rxn56282)